MNXR96103: L-aspartate transport via ABC system

Reaction: L-aspartate (MNXM1364497) [side 1] + H(+) (MNXM1) [side 1] + ADP (MNXM40333) [side 1] + phosphate (MNXM9) [side 1] = L-aspartate (MNXM1364497) [side 2] + ATP (MNXM3) [side 1] + H2O (WATER) [side 1]
Mass and charge balanced. Transport between compartments.
Compounds:
- L-aspartate (MNXM1364497; chebi:29991), C4H6NO4, charge -1, SMILES [NH3+][C@@H](CC(=O)[O-])C(=O)[O-]
- H(+) (MNXM1; mnx:PROTON), H, charge 1, SMILES [H+]
- ADP (MNXM40333; chebi:456216), C10H12N5O10P2, charge -3, SMILES NC1=NC=NC2=C1N=CN2[C@@H]1O[C@H](COP(=O)([O-])OP(=O)([O-])[O-])[C@@H](O)[C@H]1O
- phosphate (MNXM9; chebi:43474), HO4P, charge -2, SMILES [H]OP(=O)([O-])[O-]
- ATP (MNXM3; chebi:30616), C10H12N5O13P3, charge -4, SMILES NC1=NC=NC2=C1N=CN2[C@@H]1O[C@H](COP(=O)([O-])OP(=O)([O-])OP(=O)([O-])[O-])[C@@H](O)[C@H]1O
- H2O (WATER; mnx:WATER), H2O, charge 0, SMILES [H]O[H]
EC numbers: 3.6.3.21 (Transferred entry: 7.4.2.1); 7.4.2.1 (ABC-type polar-amino-acid transporter)

The same reaction in each source database:
- BiGG ASPabc (L-aspartate transport via ABC system): ADP C10H12N5O10P2 [cytosol] + L-Aspartate [cytosol] + H+ [cytosol] + Phosphate [cytosol] = ATP C10H12N5O13P3 [cytosol] + H2O H2O [cytosol] + L-Aspartate [extracellular]
- BiGG ASPabcpp (L-aspartate transport via ABC system (periplasm)): ADP C10H12N5O10P2 [cytosol] + L-Aspartate [cytosol] + H+ [cytosol] + Phosphate [cytosol] = ATP C10H12N5O13P3 [cytosol] + H2O H2O [cytosol] + L-Aspartate [periplasm]
- MetaCyc TRANS-RXN0-222: ATP [inside] + L-aspartate [outside] + H2O [inside] => ADP [inside] + L-aspartate [inside] + phosphate [inside] + H+ [inside]
- ModelSEED rxn05152 (ATP phosphohydrolase (polar-amino-acid-importing); 3.6.3.21-RXN.ce.metaexp.L-ASPARTATE_L-ASPARTATE; L-Aspartate-ABC transport; L-aspartate transport via ABC system; TRANS-RXN0-222.cp; histidine permease; polar-amino-acid-transporting ATPase; transport of l-aspartate (primary active atp)): H2O [inside] + ATP [inside] + L-Aspartate [outside] = ADP [inside] + Phosphate [inside] + L-Aspartate [inside] + H+ [inside]
- ModelSEED rxn08165 (TRANS-RXN0-222.cp; ATP phosphohydrolase (polar-amino-acid-importing); L-Aspartate-ABC transport; L-aspartate transport via ABC system; histidine permease; polar-amino-acid-transporting ATPase; transport of l-aspartate (primary active atp)): H2O [inside] + ATP [inside] + L-Aspartate [outside] = ADP [inside] + Phosphate [inside] + L-Aspartate [inside] + H+ [inside]
- VMH ASPabc: Water [cytosol] + ATP [cytosol] + L-aspartate [extracellular] => h [cytosol] + ADP [cytosol] + hydrogenphosphate [cytosol] + L-aspartate [cytosol]
- VMH ASPabcpp: Water [cytosol] + ATP [cytosol] + L-aspartate [periplasm] => h [cytosol] + ADP [cytosol] + hydrogenphosphate [cytosol] + L-aspartate [cytosol]
